MNXR156566: Lipopolysaccharide with a very long O-antigenconsisting of 15 repeat unitsgroup O:63 export

Reaction: Periplasmic lipopolysaccharide group O:63 with a very long O antigen polysaccharide [side 1] = Periplasmic lipopolysaccharide group O:63 with a very long O antigen polysaccharide [side 2]
Mass and charge balanced. Transport between compartments.
Compounds:
- Periplasmic lipopolysaccharide group O:63 with a very long O antigen polysaccharide (MNXM1092186; biggM:LPS63_VL)

The same reaction in each source database:
- BiGG EX_LPS63_VL_e (Lipopolysaccharide with a very long O-antigenconsisting of 15 repeat unitsgroup O:63 export): Periplasmic lipopolysaccharide group O:63 with a very long O antigen polysaccharide [model boundary] = Periplasmic lipopolysaccharide group O:63 with a very long O antigen polysaccharide [extracellular]
- BiGG LPS63TVL (Lipopolysaccharide with very long O-antigen consisting of 100 repeat units group O:63 lpt translocase via ATP binding cassette): Periplasmic lipopolysaccharide group O:63 with a very long O antigen polysaccharide [extracellular] = Periplasmic lipopolysaccharide group O:63 with a very long O antigen polysaccharide [periplasm]
